# Ferrienterobactin-binding periplasmic protein (fepB, b0592, UniProt P0AEL6)

Organism: Escherichia coli K-12 MG1655
Location: Periplasm
General function: Involved in binding
Specific function: Binds ferrienterobactin; part of the binding-protein- dependent transport system for uptake of ferrienterobactin

## Pathways
Biosynthesis of siderophore group nonribosomal peptides (PW000760); inner membrane transport (PW000786); ABC transporters (ec02010); Biosynthesis of siderophore group nonribosomal peptides (ec01053)

## Metabolites
Adenosine triphosphate; ADP; ferric 2,3-dihydroxybenzoylserine; Ferric enterobactin; Hydrogen ion; Phosphate; Water

## Gene Ontology
Function: cation transmembrane transporter activity; di-, tri-valent inorganic cation transmembrane transporter activity; inorganic cation transmembrane transporter activity; ion transmembrane transporter activity; iron ion transmembrane transporter activity; substrate-specific transmembrane transporter activity; transmembrane transporter activity; transporter activity
Process: cation transport; establishment of localization; high-affinity iron ion transport; ion transport; iron ion transmembrane transport; iron ion transport; metal ion transport; transition metal ion transport; transport

## References
PMID 9278503, PMID 2139473, PMID 2529253, PMID 16738553, PMID 7551033